# HAS2-HAS3 hyaluronan biosynthesis complex
Type: complex
Organism: Homo sapiens
Identifier: SIGNOR-C697
Members: HAS3, HAS2

Curated causal relations that act on it:
- HAS2 (Hyaluronan synthase 2) is a component of HAS2-HAS3 hyaluronan biosynthesis complex (complex).
  Evidence (PMID 25795779; Homo sapiens): Proximity ligation assays with HAS antibodies confirmed the presence of HAS1-HAS2, HAS2-HAS2, and HAS2-HAS3 complexes between endogenously expressed HASs.
- HAS3 (Hyaluronan synthase 3) is a component of HAS2-HAS3 hyaluronan biosynthesis complex (complex).
  Evidence (PMID 25795779; Homo sapiens): Proximity ligation assays with HAS antibodies confirmed the presence of HAS1-HAS2, HAS2-HAS2, and HAS2-HAS3 complexes between endogenously expressed HASs.